# FXYD domain-containing ion transport regulator 6
KEGG ortholog K13363
Symbol: FXYD6

Functional classification:
- KEGG Orthology (KO) > Brite Hierarchies > Protein families: signaling and cellular processes > Transporters
- Transporters > Other transporters > Pores ion channels

Genes in model organisms:
- Homo sapiens (human): FXYD6
- Mus musculus (house mouse): Fxyd6
- Rattus norvegicus (rat): Fxyd6
- Danio rerio (zebrafish): fxyd6, fxyd6l

Cross-references:
- GO: 0017080
- TC: 1.A.27.1.3

References:
- Yamaguchi F et al. Molecular cloning and characterization of a novel phospholemman-like protein from rat hippocampus. Brain Res Mol Brain Res 86:189-92 (2001) doi:10.1016/S0169-328X(00)00213-8
